Eif3k (MGI:MGI:1921080)
Organism: Mus musculus
Type: Gene Ontology causal activity model

Annotated activities:
- Eif3k has RNA binding [automatically integrated combinatorial: PMID 15180986]